Akt3 (MGI:MGI:1345147)
GO-CAM causal activity model. Organism: Mus musculus.

Annotated activities:
- Akt3 acts causally upstream of or within cellular response to insulin stimulus [sequence orthology: GO_REF:0000008]
- Akt3 acts causally upstream of or within positive regulation of TOR signaling [mutant phenotype: PMID 15713641]
- Akt3 acts causally upstream of or within peptidyl-serine phosphorylation [sequence orthology: PMID 10092583]
- Akt3 acts causally upstream of or within positive regulation of cell size [mutant phenotype: PMID 15713641]
- Akt3 acts causally upstream of or within peptidyl-threonine phosphorylation [sequence orthology: PMID 10092583]
- Akt3 acts causally upstream of or within brain morphogenesis [mutant phenotype: PMID 15713641]
- Akt3 acts causally upstream of or within homeostasis of number of cells within a tissue [mutant phenotype: PMID 15713641]
- Akt3 acts causally upstream of or within positive regulation of sodium ion transport [sequence orthology: GO_REF:0000008]
- Akt3 has protein kinase activity [sequence orthology: PMID 10092583]
Other statements:
- Akt3 (located in plasma membrane) [sequence orthology: PMID 17202487]